emamectin benzoate
Daphnia magna, Comparative Toxicogenomics Database, MeSH C108024

Effects on cell and tissue processes:
- emamectin benzoate results in decreased lipid biosynthetic process (PMID 26747981)
